A compound

## Properties
- Formula: C30H18O10
- Exact mass: 538.0900
- Mol weight: 538.46

## Classification
- Lipids > PK  Polyketides > PK12 Flavonoids > PK1204 Biflavonoids and polyflavonoids
- Phytochemical compounds > Flavonoids > Complex flavonoids > Biflavonoids and polyflavonoids

This compound is Agathisflavone.
KEGG compound C10017
Also called: 6,8''-Biapigenin

## Cross-references
- CAS: 28441-98-7
- PubChem: 12203
- ChEBI: 2512
- LIPIDMAPS: LMPK12040008
- KNApSAcK: C00001014
- NIKKAJI: J21.541D
